Thermodynamics of the reactions of histidinol-phosphate transaminase (EC 2.6.1.9), NIST TECRDB

L-histidinol phosphate(aq) + 2-oxoglutarate(aq) = 3-(imidazol-4-yl)-2-oxopropyl phosphate(aq) + L-glutamate(aq)
  Ames B.N.; Horecker B.L.; J. Biol. Chem.; 220 113 (1956). Method: spectrophotometry. Buffer: pyrophosphate (0.092 mol dm-3).
  - K' 25, T 310.15 K, pH 8.1, rating B